Benzo[a]pyrene: biotransformation pathway (enviPath, EAWAG-BBD)

Benzo(a)pyrene (BaP) is one of the polycyclic aromatic hydrocarbons that are found in crude oil, coal tar and creosote. At 47% of waste sites containing these materials, BaP has been detected as a soil contaminant at concentrations up to 1300 ppb (Aspelin, A. L. & Grube, A. H., 2000, in Report 733-R-99 C001, U.S. Environmental Protection Agency, Office of Pesticide Programs, Washington, DC.). There is evidence for BaP carcinogenicity from animal tests, and it is classified as a compound that is probably carcinogenic to humans ([http://www.ncbi.nlm.nih.gov/pubmed/6835251|Georgian et al., 1983]). BaP degradation pathways have been studied in the Gram-positive bacteria Mycobacterium sp. RJGII-135M ([http://www.ncbi.nlm.nih.gov/pubmed/8572690|Schneider et al., 1996]), M. vanbaalenii ([http://www.ncbi.nlm.nih.gov/pubmed/14711661|Moody et al., 2004]), and the Gram-negative bacterium Sphingomonas yanoikuyae B8/36 (formerly Beijerinckia sp. strain B8/36) ([http://www.ncbi.nlm.nih.gov/pubmed/11423945|Gibson, 1999]). The pathways are initiated by mono- or di-oxygenation at different positions, followed by dehydration of the resulting dihydrodiols, and then oxidative cleavage, usually at the meta-position. Cleavage products are then decarboxylated to form chrysene derivatives. Sphingomonas sp. CHY-1 can grow on chrysene as its sole carbon and energy source ([http://www.ncbi.nlm.nih.gov/pubmed/15598525|Willison 2004]). M. vanbaalenni, in addition to cleaving the benzo(a)pyrene vic-diols formed by dehydration, can methylate their hydroxyl groups.